Organism: Homo sapiens
Source: CORUM
Cell line: COS-7 cells
Purification: coimmunoprecipitation; fluorescence microscopy
Reference: PMID 30242129

Subunits (2):
- SGMS1 (sphingomyelin synthase 1): Phosphatidylcholine:ceramide cholinephosphotransferase 1
- UGCG (UDP-glucose ceramide glucosyltransferase): Ceramide glucosyltransferase

Complex: SGMS1-UGCG complex
Sphingomyelin synthase 1 (SGMS1) and ceramide glucosyltransferase (UGCG) are capable of forming a heteromeric complex, wherein the N-terminus of SGMS1 and the C-terminus of UGCG are positioned in close proximity. Experiments indicate that the formation of the SGMS1-UGCG complex enhances sphingomyelin synthesis while concurrently reducing glucosylceramide synthesis.
Synonyms: SMS1-UGCG complex
Functions: Golgi membrane; glucosylceramide biosynthetic process; sphingomyelin biosynthetic process
